XMP biosynthesis via salvage pathway in Salmonella dublin (strain CT_02021853)

Class: Purine metabolism

Sub-pathway: XMP from xanthine
Step 1 of 1: Xanthine-guanine phosphoribosyltransferase, gene gpt (SeD_A0347), UniProt B5FJW9, EC 2.4.2.-, 2.4.2.22
  guanine + 5-phospho-alpha-D-ribose 1-diphosphate => GMP + diphosphate [RHEA:25424]
  xanthine + 5-phospho-alpha-D-ribose 1-diphosphate => XMP + diphosphate [RHEA:10800]
  hypoxanthine + 5-phospho-alpha-D-ribose 1-diphosphate => IMP + diphosphate [RHEA:17973]
  Cofactors: Mg(2+)
  Location: Cell inner membrane; Peripheral membrane protein
  Function: Purine salvage pathway enzyme that catalyzes the transfer of the ribosyl-5-phosphate group from 5-phospho-alpha-D-ribose 1-diphosphate (PRPP) to the N9 position of the 6-oxopurines guanine and xanthine to form the corresponding ribonucleotides GMP (guanosine 5'-monophosphate) and XMP (xanthosine 5'-monophosphate), with the release of PPi. To a lesser extent, also acts on hypoxanthine.
  Evidence for the pathway: by sequence model
